alpha-MSH
Rattus norvegicus, Comparative Toxicogenomics Database, MeSH D000521

Interactions in context:
- alpha-MSH binds to and results in increased activity of CARTPT protein (PMID 15659233)
